Organisms with evidence: Peptoclostridium acidaminophilum, Gottschalkia purinilytica, Salmonella enterica subsp. enterica serovar Typhimurium str. LT2, Acetoanaerobium sticklandii, Escherichia coli str. K-12 substr. MG1655, Thermotoga maritima, Clostridium acetobutylicum ATCC 824, Chlamydomonas reinhardtii, Clostridium kluyveri, Mycoplasmoides pneumoniae M129, Methanosarcina thermophila
Source: MetaCyc
The source copy stores no step order; order and directions below are inferred from shared metabolites.

Reactions in order:
1. glycine + phosphate + a reduced thioredoxin + H+ => acetyl phosphate + ammonium + an oxidized thioredoxin + H2O (EC 1.21.4.2)
   enzyme: glycine reductase [Peptoclostridium acidaminophilum], encoded by grdC (P54935) + grdD (Q47878) + grdB (Q9R4G8) + grdA1 (P50972), grdE
   enzyme: glycine reductase [Clostridium purinilyticum], encoded by grdA (P26970) + grdB (P55793); activated by Se0 (allosteric)
   enzyme: glycine reductase [Clostridium purinilyticum], encoded by grdD, grdC, grdE
2. ADP + acetyl phosphate <=> ATP + acetate (EC 2.7.2.15, 2.7.2.1)
   enzyme: acetate kinase [Salmonella enterica], encoded by eutP (STM2469), eutQ (STM2468)
   enzyme: acetate kinase, gene not recorded
   enzyme: acetate kinase [[Clostridium] sticklandii], encoded by ackA (E3PRH0)
   enzyme: acetate kinase [Escherichia coli], encoded by purT (b1849); located in cytosol
   enzyme: acetate kinase [Thermotoga maritima], encoded by ackA (TM_0274); cofactors: Mn2+; located in cytosol
   enzyme: acetate kinase [Clostridium acetobutylicum], encoded by ackA (CA_C1743); cofactors: Mn2+; inhibited by p-hydroxymercuribenzoate, Hg2+
   enzyme: acetate kinase, gene not recorded (protein Ack); cofactors: Mg2+; inhibited by phenylglyoxal, diethylpyrocarbonate
   enzyme: acetate kinase, gene not recorded; activated by Mg2+ (allosteric)
   enzyme: acetate kinase [Escherichia coli], encoded by ackA (b2296); cofactors: Mg2+; inhibited by p-chloromercuribenzoate; located in cytosol
   enzyme: acetate kinase [Chlamydomonas reinhardtii], encoded by ACK1 (A8J000); located in chloroplast
   enzyme: acetate kinase [Clostridium kluyveri], encoded by ackA (CKL_1391)
   enzyme: acetate kinase [Mycoplasma pneumoniae], encoded by ackA (MPN_533); located in cytosol
   enzyme: acetate kinase [Methanosarcina thermophila], encoded by ack

Genes (12): grdC, grdD, grdB, grdA1, grdA, grdE, eutP, ackA, purT, ACK1, eutQ, ack

The pathway described above is: glycine degradation (reductive Stickland reaction)

Identifier: PWY-8015
Synonyms: glycine fermentation; glycine reductive fermentation
Pathway class: Glycine Degradation; Stickland Fermentation (Reductive Branch)
Expected taxonomic range: Bacteria
